snw1 (ZFIN:ZDB-GENE-030131-571)
Organism: Danio rerio
Type: Gene Ontology causal activity model

Annotated activities:
- snw1 acts causally upstream of or within neural crest formation [PMID 21358802]
- snw1 acts causally upstream of or within positive regulation of BMP signaling pathway [PMID 21358802]